Relations of Homo sapiens LPAR3 in Comparative Toxicogenomics Database, through Pathway Commons
Gene-to-gene relations here were derived automatically, often by joining two papers through a shared chemical. They need not mean that one gene acts on the other.

LPAR3 has its expression controlled by NOG [PMID 27188386].
LPAR3 has its state changed by ENPP2 [PMID 30102254].
LPAR3 is affected by 17beta-estradiol [PMID 20823114]; 17beta-hydroxy-5alpha-androstan-3-one [PMID 29581250]; Arsenic [PMID 25304211]; CGP 52608 [PMID 28238834]; FR900359 [PMID 37730182]; Glyphosate [PMID 31295307]; Lactic Acid [PMID 30851411]; Nor-9-carboxy-delta9-THC [PMID 30521419]; aflatoxin B1 [PMID 22100608, 27153756]; all-trans-retinoic acid [PMID 21934132, 23724009]; benzo[a]pyrene [PMID 27901495, 30157460]; bisphenol A [PMID 20678512, 24460192, 25181051, 32156529, 34947998, 36232920]; bucladesine [PMID 20823114]; cadmium atom [PMID 35301059]; dorsomorphin [PMID 27188386]; endocannabinoid [PMID 30102254]; entinostat [PMID 26272509, 27188386]; lysophosphatidic acid; medroxyprogesterone acetate [PMID 20823114]; mercury dibromide [PMID 26272509, 27188386]; nickel sulfate [PMID 22714537]; paracetamol [PMID 26690555]; phenylmercury acetate [PMID 26272509, 27188386]; potassium chromate [PMID 22714537]; progesterone [PMID 16815476, 17404688].
LPAR3 is affected by quercitrin [PMID 25193878]; sodium arsenite [PMID 22714537, 28589171, 34032870]; sunitinib [PMID 31533062]; trichostatin A [PMID 24935251, 26272509, 27188386]; triclosan [PMID 30510588]; valproic acid [PMID 23179753, 24383497, 24935251, 26272509, 27188386, 28001369]; vorinostat [PMID 27188386].
LPAR3 is in a complex with RORA.